1-nitronaphthalene
Rattus norvegicus, Comparative Toxicogenomics Database, MeSH C016614

Interactions in context:
- CYP2F4 protein results in increased abundance of 1-nitronaphthalene metabolite (PMID 15509722)
